Ortholog: DeoR family transcriptional regulator, catabolite repression regulator
KEGG ortholog K23774
Symbol: ccpN

[Functional classification]
  KEGG Orthology (KO) > Brite Hierarchies > Protein families: genetic information processing > Transcription factors
  Transcription factors > Prokaryotic type > Helix-turn-helix > DeoR family

[Genes in model organisms]
  Bacillus subtilis subsp. subtilis 168: ccpN

[Cross-references]
  COG: COG1349 COG0517

[References]
  Servant P et al. CcpN (YqzB), a novel regulator for CcpA-independent catabolite repression of Bacillus subtilis gluconeogenic genes. Mol Microbiol 55:1435-51 (2005) PMID:15720552
